Pathway figure: Proposed mechanism of BCAR3-mediated enhancement of c-Src activation, cell spreading, and adhesion
Paper: BCAR3 Regulates Src/p130Cas Association, Src Kinase Activity, and Breast Cancer Adhesion Signaling. Natasha R. Schuh, et al. J Biol Chem. 2010 Jan 22;285(4):2309-2317. PMC2807288, F7

Caption: Proposed mechanism of BCAR3-mediated enhancement of c-Src activation, cell spreading, and adhesion. Step 1, cytosolically localized Cas is recruited to membrane-proximal regions by BCAR3 through an indirect or direct interaction with BCAR3. Once at the membrane (step 2), Cas interacts with and activates c-Src. c-Src activation results in the phosphorylation of Cas, which leads to the recruitment of substrate domain binding partners such as Crk (step 3). Step 4, Cas/Crk interactions activate downstream signaling pathways important for cell spreading, migration, and invasion. BCAR3-dependent and BCAR3-independent c-Src signaling can also activate other signaling pathways important for cell proliferation and survival in the presence of antiestrogens. Step 5, BCAR3 itself activates an unidentified c-Src-independent pathway important for cell spreading.
